A KEGG ortholog group

[Functional classification]
KEGG Orthology (KO) > Brite Hierarchies > Protein families: metabolism > Peptidases and inhibitors
KEGG Orthology (KO) > Brite Hierarchies > Viral protein families > Viral proteins
Enzymes > 3. Hydrolases > 3.4  Acting on peptide bonds (peptidases) > 3.4.22  Cysteine endopeptidases > 3.4.22.44  nuclear-inclusion-a endopeptidase
Peptidases and inhibitors > Cysteine peptidases > Family C4: NIa protease family
Viral proteins > +ssRNA viruses > Potyvirus

The ortholog described above: Potyvirus nuclear-inclusion-a endopeptidase
KEGG ortholog K26801
Symbol: NIa-pro
EC: 3.4.22.44

[References]
Dougherty WG et al. Characterization of the catalytic residues of the tobacco etch virus 49-kDa proteinase. Virology 172:302-10 (1989) PMID:2475971
